A human signalling or metabolic network element (an asterisk marks a variant)

[Definition]
V -| MDA5 -> MAVS

[Steps]
(1) V inhibits MDA5 (IFIH1).
(2) MDA5 activates MAVS.

[Perturbants]
  K22281 (V)  V; measles non-structural protein V

[Genes]
  IFIH1; interferon induced with helicase C domain 1 (GeneID 64135)
  MAVS; mitochondrial antiviral signaling protein (GeneID 57506)

Name of this network: MV V to RIG-I-IRF7/3 signaling pathway
KEGG network element N00685, Homo sapiens
Type: Pathogen

[Network maps]
  RLR signaling (nt06519)
  Measles virus (MV) (nt06169)

[Pathways]
  Measles (hsa05162)

[Diseases]
  Measles (H00394)

[References]
  Jiang Y et al. Host-Pathogen Interactions in Measles Virus Replication and Anti-Viral Immunity. Viruses 8:308 (2016) doi:10.3390/v8110308
  Delpeut S et al. Host factors and measles virus replication. Curr Opin Virol 2:773-83 (2012) doi:10.1016/j.coviro.2012.10.008
  Andrejeva J et al. The V proteins of paramyxoviruses bind the IFN-inducible RNA helicase, mda-5, and inhibit its activation of the IFN-beta promoter. Proc Natl Acad Sci U S A 101:17264-9 (2004) doi:10.1073/pnas.0407639101
  Childs K et al. mda-5, but not RIG-I, is a common target for paramyxovirus V proteins. Virology 359:190-200 (2007) doi:10.1016/j.virol.2006.09.023
